Pathway figure: Asbestos has pleiotropic effects on cell signaling pathways
Paper: Asbestos, Lung Cancers, and Mesotheliomas. Nicholas H. Heintz, et al. Am J Respir Cell Mol Biol. 2010 Feb;42(2):133-139. PMC2822975, F1
Candidate Homo sapiens genes, from OCR of the figure and alias matching: PTEN, EGFR, TSC2, MTOR, TRADD

Caption: Asbestos has pleiotropic effects on cell signaling pathways. Either through direct interactions with receptors or via the genesis of reactive oxygen species (ROS), asbestos activates cell signaling pathways that regulate gene expression and cell fate. Direct interaction with the epidermal growth factor receptor (EGFR) activates the Ras-Raf-extracellular signal–regulated kinase (ERK) pathway, which controls expression and transcriptional activity of the Fos family members of the activator protein-1 (AP-1) transcription factor. Asbestos also regulates c-Jun through activation of ERK5. Through AP-1, ERK1/2 and ERK5 govern outcomes that include cell proliferation, cell migration, and aspects of neoplastic transformation. Activation of the phosphoinositol-3 kinase (PI3K)/AKT pathway promotes cell survival through NF-κB. Recent work also indicates that asbestos fibers or ROS activate signaling through the TNF receptor. The diverse phenotypic outcomes of asbestos exposure depend on fiber type, fiber dose, and the signaling pathways resident in specific cell types. Moreover, the physical properties of asbestos tend to promote robust and persistent activation of signaling through ERK and other redox-responsive kinase cascades.
